UMP biosynthesis via salvage pathway in Lactobacillus gasseri (strain ATCC 33323 / DSM 20243 / BCRC 14619 / CIP 102991 / JCM 1131 / KCTC 3163 / NCIMB 11718 / NCTC 13722 / AM63)

Class: Pyrimidine metabolism

Sub-pathway: UMP from uracil
Step 1 of 1: Uracil phosphoribosyltransferase, gene upp (LGAS_1245), UniProt Q042K8, EC 2.4.2.9
  UMP + diphosphate = 5-phospho-alpha-D-ribose 1-diphosphate + uracil [RHEA:13017]
  Cofactors: Mg(2+)
  Regulation: Allosterically activated by GTP.
  Function: Catalyzes the conversion of uracil and 5-phospho-alpha-D-ribose 1-diphosphate (PRPP) to UMP and diphosphate.
  Evidence for the pathway: by sequence model
